deoxyribonuclease IV
EC 3.1.21.2
Class: Hydrolases > Acting on ester bonds > Endodeoxyribonucleases producing 5'-phosphomonoesters
Also called: deoxyribonuclease IV (phage-T4-induced) (misleading); endodeoxyribonuclease IV (phage T4-induced) (misleading); E. coli endonuclease IV; endodeoxyribonuclease (misleading); redoxyendonuclease; deoxriboendonuclease (misleading); endonuclease II; endonuclease IV; DNA-adenine-transferase; nfo (gene name)

## Reaction
  Endonucleolytic cleavage of ssDNA at apurinic/apyrimidinic sites to 5'-phosphooligonucleotide end-products

## Comment
  The enzyme is an apurinic/apyrimidinic (AP) site endonuclease that primes DNA repair synthesis at AP sites. It specifically cleaves the DNA backbone at AP sites and also removes 3' DNA-blocking groups such as 3' phosphates, 3' phosphoglycolates, and 3' alpha,beta-unsaturated aldehydes that arise from oxidative base damage and the activity of combined glycosylase/lyase enzymes. It is also the only known repair enzyme that is able to cleave the DNA backbone 5' of the oxidative lesion alpha-deoxyadenosine. The enzyme has a strong preference for single-stranded DNA.

## Orthologs
  Autographiviridae endonuclease I (gp3, K21525)
  deoxyribonuclease IV (nfo, K01151): E. coli nfo

## History
  EC 3.1.21.2 created 1972 as EC 3.1.4.30, transferred 1978 to EC 3.1.21.2, modified 2014

## References
  Friedberg EC and Goldthwait DA. Endonuclease II of E. coli. I. Isolation and purification. Proc Natl Acad Sci U S A 62:934-40 (1969) PMID:4895219
  Friedberg EC et al. Endonuclease II of Escherichia coli. II. Enzyme properties and studies on the degradation of alkylated and native deoxyribonucleic acid. J Biol Chem 244:5879-89 (1969) PMID:4981786
  Hadi SM and Goldthwait DA. Endonuclease II of Escherichia coli. Degradation of partially depurinated deoxyribonucleic acid. Biochemistry 10:4986-93 (1971) PMID:4944066
  Cunningham RP et al. Endonuclease IV (nfo) mutant of Escherichia coli. J Bacteriol 168:1120-7 (1986) PMID:2430946
  Ide H et al. Alpha-deoxyadenosine, a major anoxic radiolysis product of adenine in DNA, is a substrate for Escherichia coli endonuclease IV. Biochemistry 33:7842-7 (1994) PMID:7516707
  Hosfield DJ et al. Structure of the DNA repair enzyme endonuclease IV and its DNA complex: double-nucleotide flipping at abasic sites and three-metal-ion catalysis. Cell 98:397-408 (1999) PMID:10458614
